Type: natural product

Targets:
- GluK1 [Grik1] (agonist, full agonist, non-selective; pKi 9.1; rat; PMID 11160654)
- GluK2 [Grik2] (agonist, full agonist, non-selective; pKi 8.9; rat; PMID 11160654)
- GluK3 [GRIK3] (agonist, full agonist, non-selective; human)
- GluK4 [GRIK4] (agonist, full agonist, non-selective; human)
- GluK5 [GRIK5] (agonist, full agonist, non-selective; human)

Ligand: dysiherbaine